Organism: Paraburkholderia phytofirmans (strain DSM 17436 / LMG 22146 / PsJN) (Burkholderia phytofirmans)

Sub-pathway: L-serine from 3-phospho-D-glycerate
Step 2 of 3: Phosphoserine aminotransferase, gene serC (Bphyt_3007), UniProt B2T637, EC 2.6.1.52
  O-phospho-L-serine + 2-oxoglutarate = 3-phosphooxypyruvate + L-glutamate [RHEA:14329]
  4-(phosphooxy)-L-threonine + 2-oxoglutarate = (R)-3-hydroxy-2-oxo-4-phosphooxybutanoate + L-glutamate [RHEA:16573]
  Cofactors: pyridoxal 5'-phosphate
  Location: Cytoplasm
  Function: Catalyzes the reversible conversion of 3-phosphohydroxypyruvate to phosphoserine and of 3-hydroxy-2-oxo-4-phosphonooxybutanoate to phosphohydroxythreonine.
  Evidence for the pathway: by sequence model

Pathway: L-serine biosynthesis (amino-acid biosynthesis) in Paraburkholderia phytofirmans (strain DSM 17436 / LMG 22146 / PsJN) (Burkholderia phytofirmans).
